Organism: Pseudomonas aeruginosa PAO1
Source: PAMDB

Proteins:
Alanyl-tRNA synthetase (alaS, PA0903); Arginyl-tRNA synthetase (argS, PA5051); Aspartyl-tRNA synthetase (aspS, PA0963); Cysteinyl-tRNA synthetase (cysS, PA1795); Glutaminyl-tRNA synthetase (glnS, PA1794); Glutamyl-tRNA synthetase (gltX, PA3134); Glycyl-tRNA synthetase alpha subunit (glyQ, PA0009); Glycyl-tRNA synthetase beta subunit (glyS, PA0008); Histidyl-tRNA synthetase (hisS, PA3802); Isoleucyl-tRNA synthetase (ileS, PA4560); L-seryl-tRNA(Sec) selenium transferase (selA, PA4808); Leucyl-tRNA synthetase (leuS, PA3987); Lysyl-tRNA synthetase (lysS, PA3700); Methionyl-tRNA formyltransferase (fmt, PA0018); Methionyl-tRNA synthetase (metG, PA3482); Phenylalanyl-tRNA synthetase alpha chain (pheS, PA2740); Phenylalanyl-tRNA synthetase beta chain (pheT, PA2739); Prolyl-tRNA synthetase (proS, PA0956); Seryl-tRNA synthetase (serS, PA2612); Threonyl-tRNA synthetase (thrS, PA2744); Tryptophanyl-tRNA synthetase (trpS, PA4439); Tyrosyl-tRNA synthetase (tyrS, PA4138); Uncharacterized protein YjeA (poxA, PA5513); Valyl-tRNA synthetase (valS, PA3834)

Metabolites:
Adenosine monophosphate; Adenosine triphosphate; Glycine; L-Alanine; L-Alanyl-tRNA; L-Arginine; L-Asparagine; L-Aspartic acid; L-Cysteine; L-Glutamate; L-Glutamine; L-Glutamyl-tRNA(Glu); L-Histidine; L-Histidyl-tRNA(His); L-Isoleucine; L-Leucine; L-Lysine; L-Lysyl-tRNA; L-Methionine; L-Phenylalanine; L-Proline; L-Prolyl-tRNA(Pro); L-Serine; L-Threonine; L-Tryptophan; L-Tyrosine; L-Tyrosyl-tRNA(Tyr); L-Valine; L-Valyl-tRNA(Val); N10-Formyl-THF; Phosphate; Phosphoroselenoic acid; Phosphoserine; Pyrophosphate; Tetrahydrofolic acid; tRNA(Ala); tRNA(Tyr)

Pathway: Aminoacyl-tRNA biosynthesis (pae00970)